Organism: Aspergillus nidulans (strain FGSC A4 / ATCC 38163 / CBS 112.46 / NRRL 194 / M139) (Emericella nidulans)

Sub-pathway: acetyl-CoA from acetate
Step 1 of 2: Probable acetate kinase, gene AN4914, UniProt Q5B3G6, EC 2.7.2.1
  acetate + ATP = acetyl phosphate + ADP [RHEA:11352]
  Cofactors: Mg(2+)
  Evidence for the pathway: by sequence model

Pathway: acetyl-CoA biosynthesis (metabolic intermediate biosynthesis) in Aspergillus nidulans (strain FGSC A4 / ATCC 38163 / CBS 112.46 / NRRL 194 / M139) (Emericella nidulans).
